EIF5A hypusination in Chaetomium globosum (strain ATCC 6205 / CBS 148.51 / DSM 1962 / NBRC 6347 / NRRL 1970) (Soil fungus)

Class: Protein modification

Member: Deoxyhypusine hydroxylase, gene LIA1, UniProt Q2H0C0, EC 1.14.99.29
  [eIF5A protein]-deoxyhypusine + AH2 + O2 = [eIF5A protein]-hypusine + A + H2O [RHEA:14101]
  Cofactors: Fe(2+)
  Location: Cytoplasm. Nucleus
  Function: Catalyzes the hydroxylation of the N(6)-(4-aminobutyl)-L-lysine intermediate to form hypusine, an essential post-translational modification only found in mature eIF-5A factor.
  Evidence for the pathway: by sequence model
